Organism: Proteus mirabilis (strain HI4320)

Sub-pathway: GMP from guanine
Step 1 of 1: Xanthine-guanine phosphoribosyltransferase, gene gpt (PMI0366), UniProt B4EUU7, EC 2.4.2.-, 2.4.2.22
  guanine + 5-phospho-alpha-D-ribose 1-diphosphate => GMP + diphosphate [RHEA:25424]
  xanthine + 5-phospho-alpha-D-ribose 1-diphosphate => XMP + diphosphate [RHEA:10800]
  hypoxanthine + 5-phospho-alpha-D-ribose 1-diphosphate => IMP + diphosphate [RHEA:17973]
  Cofactors: Mg(2+)
  Location: Cell inner membrane; Peripheral membrane protein
  Evidence for the pathway: by sequence model

Pathway: GMP biosynthesis via salvage pathway (purine metabolism) in Proteus mirabilis (strain HI4320).
